Dhurrin biosynthesis: steps and enzymes across species

Class: Secondary metabolite biosynthesis. Curated in 1 organisms.

Sub-pathway: dhurrin from L-tyrosine
Step 1 of 3:
- Tyrosine N-monooxygenase (EC 1.14.14.36), 1 protein: L-tyrosine + 2 reduced [NADPH--hemoprotein reductase] + 2 O2 = (E)-4-hydroxyphenylacetaldehyde oxime + 2 oxidized [NADPH--hemoprotein reductase] + CO2 + 3 H2O + 2 H(+); L-tyrosine + reduced [NADPH--hemoprotein reductase] + O2 = N-hydroxy-L-tyrosine + oxidized [NADPH--hemoprotein reductase] + H2O + 2 H(+); N-hydroxy-L-tyrosine + reduced [NADPH--hemoprotein reductase] + O2 = N,N-dihydroxy-L-tyrosine + oxidized [NADPH--hemoprotein reductase] + H2O + H(+); N,N-dihydroxy-L-tyrosine + H(+) = (E)-4-hydroxyphenylacetaldehyde oxime + CO2 + H2O
Step 2 of 3:
- 4-hydroxyphenylacetaldehyde oxime monooxygenase (EC 1.14.14.37), 1 protein: (E)-4-hydroxyphenylacetaldehyde oxime + reduced [NADPH--hemoprotein reductase] + O2 = (S)-4-hydroxymandelonitrile + oxidized [NADPH--hemoprotein reductase] + 2 H2O + H(+); (E)-4-hydroxyphenylacetaldehyde oxime = (Z)-(4-hydroxyphenyl)acetaldehyde oxime; (Z)-(4-hydroxyphenyl)acetaldehyde oxime = 4-hydroxyphenylacetonitrile + H2O; 4-hydroxyphenylacetonitrile + reduced [NADPH--hemoprotein reductase] + O2 = (S)-4-hydroxymandelonitrile + oxidized [NADPH--hemoprotein reductase] + H2O + H(+)
Step 3 of 3:
- UDP-glucose:p-hydroxymandelonitrile O-glucosyltransferase (EC 2.4.1.85), 1 protein: (S)-4-hydroxymandelonitrile + UDP-alpha-D-glucose = dhurrin + UDP + H(+)
